Reaction: D-mannose + S. cerevisiae mannan fragment with alpha-(1,2)-mannosyl side branch = S. cerevisiae mannan fragment with alpha-(1,2)-mannosyl-alpha-(1,2)-mannosyl side branch + H2O
Mass and charge balanced.

The same reaction in each source database:
- MetaCyc: S. cerevisiae mannan fragment with alpha-(1,2)-mannosyl-alpha-(1,2)-mannosyl side branch + H2O => S. cerevisiae mannan fragment with alpha-(1,2)-mannosyl side branch + D-mannopyranose

Names: mannan exo-1,2-1,6-alpha-mannosidase
EC numbers: 3.2.1.137 (mannan exo-1,2-1,6-alpha-mannosidase)
Source identifiers: MetaCyc RXN-23717
MetaNetX MNXR200227
